Gamma-PGA application on soil physical and chemical properties, rhizosphere microbial community structure and metabolic function of urban abandoned land
Effects of γ-PGA application on soil physical and chemical properties, rhizosphere microbial community structure and metabolic function of urban abandoned land. Tu Shiheng, et al. Front Microbiol. 2025;16(NA). PMC12163910, F8

Metabolic pathway map of differentially up-regulated marker metabolites in soil treated with γ-PGA

Automatic matches of the figure's words to Homo sapiens gene names (unchecked): PAEP, PREP, PTPN22, SLC25A1, MATN1
